Gli3 (GLI-Kruppel family member GLI3)
Mus musculus, TRRUST v2

Content: regulatory links found by sentence-based text mining and checked by hand

Activated targets (2):
- Gli1 (GLI-Kruppel family member GLI1): PMID 12435627, 15604102, 16571352
- Pvr (poliovirus receptor): PMID 11983699

Repressed targets (3):
- Shh (sonic hedgehog signaling molecule): PMID 10409502, 18057099, 9152009
- Myf5 (myogenic factor 5): PMID 15604102
- Pitrm1 (pitrilysin metallepetidase 1): PMID 19877269

Targets, direction not stated (4):
- Fgf8 (fibroblast growth factor 8): PMID 16922921
- Gli2 (GLI-Kruppel family member GLI2): PMID 16254602
- Has2 (hyaluronan synthase 2): PMID 23313125
- Nkx6-1 (NK6 homeobox 1): PMID 17026983
